Pathway figure: Signal pathways of astragaloside IV in breast cancer
Paper: Astragalus membranaceus: A Traditional Chinese Medicine with Multifaceted Impacts on Breast Cancer Treatment. Zhong Tang, et al. Biomolecules. 2024 Oct;14(10). PMC11506204, F3
Text mining of the figure suggests these Homo sapiens genes: VAV3, RAC1, MIR613, FOXO1

Caption: Signal pathways of astragaloside IV in breast cancer. Astragaloside IV can suppress cell invasion by inhibiting the MAPK signaling pathway and induce TRHDE-ASI to inhibit cell proliferation. Additionally, it can influence FOXO1, promoting the polarization of M2 macrophages. Orange arrows indicate inhibitory effects, while green arrows represent inducing effects
